Relations of Homo sapiens SERPINB12 in Comparative Toxicogenomics Database, through Pathway Commons
Pathway Commons computed the links between genes from records about chemicals. Many just mean that two genes share a chemical or a treatment in the cited papers.

SERPINB12 has its state changed by CXCL8 [PMID 25435355, 28238931]; HSPA1A [PMID 25435355, 31730894].
SERPINB12 is affected by CGP 52608 [PMID 28238834]; Resveratrol [PMID 23557933]; S-(1,2-dichlorovinyl)-L-cysteine [PMID 35811015]; benzo[a]pyrene [PMID 25435355, 27901495]; cadmium atom [PMID 35301059]; paracetamol [PMID 26690555]; sodium arsenite [PMID 25879800, 37682722].
SERPINB12 is in a complex with RORA.